Pathway figure: Activation of BV2 microglia could trigger a strong inflammatory reaction in PC12 cell apoptosis by toll-like receptor signaling pathway
Paper: Activation of BV2 microglia by lipopolysaccharide triggers an inflammatory reaction in PC12 cell apoptosis through a toll-like receptor 4-dependent pathway. Xiao-jing Dai, et al. Cell Stress Chaperones. 2015 Mar;20(2):321-331. PMC4326377, F10
Candidate Homo sapiens genes, from OCR of the figure and alias matching: TLR4, MYD88, BAX

Caption: Activation of BV2 microglia could trigger a strong inflammatory reaction in PC12 cell apoptosis by toll-like receptor signaling pathway. LPS-treated BV2 microglia had increased levels of TLR4, MyD88, NF-κB, and release of inflammatory mediator IL-1 β significantly increased. The inflammatory mediator up-regulated Bax to Bcl-2 ratio to promote PC12 cell apoptosis and injury. IL-1RA pretreatment protected PC12 cell from IL-1β-induced injury through down-regulating Bax to Bcl-2 ratio to suppress apoptosis
